FAD biosynthesis in Buchnera aphidicola subsp. Acyrthosiphon pisum (strain APS) (Acyrthosiphon pisum symbiotic bacterium)

Class: Cofactor biosynthesis

Sub-pathway: FAD from FMN
Step 1 of 1: Bifunctional riboflavin kinase/FMN adenylyltransferase, gene ribF (BU150), UniProt P57250, EC 2.7.1.26, 2.7.7.2
  riboflavin + ATP = FMN + ADP + H(+) [RHEA:14357]
  FMN + ATP + H(+) = FAD + diphosphate [RHEA:17237]
  Evidence for the pathway: by similarity
